lactose degradation II (MetaCyc pathway)

5 reactions in ModelSEED biochemistry, ordered through shared intermediates.

1. NADPH + beta D-Galactose => NADP + 3 H+ + 3-Keto-beta-D-galactose
  KETOGAL-DEHYDROXY-RXN.c, rxn06315; EC 1.1.1.-; dG'0 -24.8 +/- 0.8 kcal/mol (eQuilibrator)
2. NADP + Galactose <=> NADPH + H+ + 3-Keto-beta-D-galactose
  unnamed reaction, rxn45925; dG'0 0.7 +/- 0.6 kcal/mol (eQuilibrator)
3. H2O + 3-Ketolactose <=> beta-D-Glucose + 3-Keto-beta-D-galactose
  3-Ketolactose galactohydrolase, rxn03273; EC 3.2.1.23; dG'0 -3.1 +/- 0.5 kcal/mol (eQuilibrator)
4. LACT + Acceptor <=> 3-Ketolactose + Donor-H2
  D-aldohexopyranoside dehydrogenase, rxn20021; EC 1.1.99.13
5. H2O + 3-Ketolactose => D-Glucose + 3-Keto-beta-D-galactose
  unnamed reaction, rxn42621; EC 3.2.1.23; dG'0 -3.2 +/- 0.4 kcal/mol (eQuilibrator)

Classes: Lactose Degradation; Sugar Degradation; Carbohydrate Degradation; Degradation/Utilization/Assimilation